MNXR186927: reaction in the MetaNetX namespace

Reaction: UDP + ALPHA-D-GALACTOSYL-ETCETERA-GLUCOSAMINYL = UDP-alpha-D-galactose + beta-D-Galactosyl-1,4-N-acetyl-D-glucosaminyl-glycoprotein
Not balanced or not checked.
Compounds:
- UDP (MNXM1102128; chebi:58223), C9H11N2O12P2, charge -3, SMILES O=C1C=CN([C@@H]2O[C@H](COP(=O)([O-])OP(=O)([O-])[O-])[C@@H](O)[C@H]2O)C(=O)N1
- ALPHA-D-GALACTOSYL-ETCETERA-GLUCOSAMINYL (MNXM491247; seedM:cpd22256), C20H34NO16*, charge 0, SMILES [*]O[C@@H]1O[C@H](CO)[C@@H](O[C@@H]2O[C@H](CO)[C@H](O)[C@H](O[C@H]3O[C@H](CO)[C@H](O)[C@H](O)[C@H]3O)[C@H]2O)[C@H](O)[C@H]1NC(C)=O
- UDP-alpha-D-galactose (MNXM1104754; chebi:66914), C15H22N2O17P2, charge -2, SMILES O=C1C=CN([C@@H]2O[C@H](COP(=O)([O-])OP(=O)([O-])O[C@H]3O[C@H](CO)[C@H](O)[C@H](O)[C@H]3O)[C@@H](O)[C@H]2O)C(=O)N1
- beta-D-Galactosyl-1,4-N-acetyl-D-glucosaminyl-glycoprotein (MNXM1417; keggC:C04791), C14H24NO11*, charge 0, SMILES [*]O[C@@H]1O[C@H](CO)[C@@H](O[C@@H]2O[C@H](CO)[C@H](O)[C@H](O)[C@H]2O)[C@H](O)[C@H]1NC(C)=O

The same reaction in each source database:
- ModelSEED rxn46532: beta-D-Galactosyl-1,4-N-acetyl-D-glucosaminyl-glycoprotein + UDP-D-galactopyranose = UDP + ALPHA-D-GALACTOSYL-ETCETERA-GLUCOSAMINYL
